NEURL4
Type: protein
Organism: Homo sapiens
Identifier: Q96JN8
Protein name: Neuralized-like protein 4

Curated causal relations that act on it:
- HERC2 (E3 ubiquitin-protein ligase HERC2) destabilizes NEURL4 by polyubiquitination.
  Evidence (PMID 22261722; Homo sapiens, U2-OS cell): NEURL4 is a substrate of HERC2, and together these results indicate that the NEURL4-HERC2 complex participates in the ubiquitin-dependent regulation of centrosome architecture.
  Evidence (PMID 22261722; Homo sapiens, HEK-293 cell): Here we used interaction proteomics to identify the E3 ligase HERC2 and the neuralized homologue NEURL4 as novel interaction partners of the centrosomal protein CP110.NEURL4 is a substrate of HERC2, and together these results indicate that the NEURL4-HERC2 complex participates in the ubiquitin-dependent regulation of centrosome architecture. In further support of the possibility that NEURL4 is regulated by proteasomal degradation, we detected robust ubiquitylation of a FLAG-NEURL4 protein in HEK293T cells (Fig. 5B).